Pathway: 4-amino-4-deoxy-beta-L-arabinose-lipid A biosynthesis
Organism: Escherichia fergusonii (strain ATCC 35469 / DSM 13698 / CCUG 18766 / IAM 14443 / JCM 21226 / LMG 7866 / NBRC 102419 / NCTC 12128 / CDC 0568-73)

Class: Lipopolysaccharide metabolism

Member: Undecaprenyl phosphate-alpha-4-amino-4-deoxy-L-arabinose arabinosyl transferase, gene arnT (EFER_0912), UniProt B7LM74, EC 2.4.2.43
  4-amino-4-deoxy-alpha-L-arabinopyranosyl di-trans,octa-cis-undecaprenyl phosphate + lipid IVA = lipid IIA + di-trans,octa-cis-undecaprenyl phosphate.
  Location: Cell inner membrane; Multi-pass membrane protein
  Evidence for the pathway: by sequence model
